# Triacetylene
KEGG compound C08463
Also called: 1,3,5-Hexatriyne

## Properties
* Formula: C6H2
* Exact mass: 74.0156
* Mol weight: 74.08

## Cross-references
* CAS: 3161-99-7
* PubChem: 10656
* ChEBI: 9662
* KNApSAcK: C00001297
* J-GLOBAL: J492.757E
